PR:P16591
Mus musculus, iPTMnet

Note: the organism is that of the substrates

Substrates (phosphorylation sites) (1):
- Ctnnb1 (catenin beta 1): Y142 (PRO); PMID 12640114
